# (R)-Limonene
KEGG compound C06099
Also called: (+)-Limonene; d-Limonene; (4R)-1-Methyl-4-(prop-1-en-2-yl)cyclohexene; (+)-(R)-Limonene; (+)-(4R)-Limonene

Properties:
  Formula: C10H16
  Exact mass: 136.1252
  Mol weight: 136.23

Reactions:
  (R)-Limonene + [Reduced NADPH---hemoprotein reductase] + Oxygen <=> (+)-trans-Carveol + [Oxidized NADPH---hemoprotein reductase] + H2O (R06119, EC 1.14.14.53)
  Geranyl diphosphate <=> (R)-Limonene + Diphosphate (R06120, EC 4.2.3.20)
  (R)-Limonene + NADH + Oxygen + H+ <=> Limonene-1,2-epoxide + NAD+ + H2O (R06398, EC 1.14.13.107)
  (R)-Limonene + NADPH + Oxygen + H+ <=> Limonene-1,2-epoxide + NADP+ + H2O (R09393, EC 1.14.13.107)
  (R)-Limonene + H2O + Acceptor <=> (+)-Perillyl alcohol + Reduced acceptor (R12592, EC 1.17.99.8)

Pathways:
  Monoterpenoid biosynthesis (map00902)
  Limonene and pinene degradation (map00903)
  Biosynthesis of terpenoids and steroids (map01062)
  Metabolic pathways (map01100)
  Biosynthesis of secondary metabolites (map01110)
  Microbial metabolism in diverse environments (map01120)

Classification:
  Lipids > PR  Prenol lipids > PR01 Isoprenoids > PR0102 C10 isoprenoids (monoterpenes) > PR010209 Menthane monoterpenoids
  Phytochemical compounds > Terpenoids > Monoterpenoids (C10) > Cyclic monoterpenes
  Secondary metabolites in pathway maps [br08011.html] > Biosynthetic pathways and modules of secondary metabolites

Comment:
  Same as: D00194

Cross-references:
  CAS: 5989-27-5
  PubChem: 8364
  ChEBI: 15382
  LIPIDMAPS: LMPR0102090013
  KNApSAcK: C00010868
  PDB-CCD: 9IR[PDBj]
  J-GLOBAL: J9.591E
